SynGO synapse annotation of Wnt5a
GO-CAM causal activity model. Organism: Rattus norvegicus.
Rationale: From Results section: "when hippocampal neurons were incubated with the Wnt-5a ligand, an increase in the PSD-95 density was observed (Fig. 1A, a, b, and d, and Table 1) without affecting the clustering of the presynaptic protein synaptophysin (Table 1)." "The co-treatment of Wnt-5a/sFRP prevented the increase of the number of PSD-95 clusters triggered by Wnt-5a (Fig. 1A, b, c, and d)." "Hippocampal neurons exposed to Wnt-5a for 2h presented an 80% increase in the number of PSD-95-containing spines (Fig. 1D, a-g). These results indicate that Wnt-5a but not Wnt-7a affects the postsynaptic region of mammalian synapse by promoting the clustering of PSD-95." "The mean cluster intensity was evaluated to determine whether Wnt-5a decreases the intensity of PSD-95 clusters. Results show that Wnt-5a did not affect the mean intensity of PSD-95 clusters (Fig. 2C), indicating that the increase in the number of PSD-95 clusters is not due to a decrease in the amount of PSD-95 contained in preexistent clusters." "Results show that Wnt-5a did not affect the mean intensity of PSD-95 clusters (Fig. 2C), indicating that the increase in the number of PSD-95 clusters is not due to a decrease in the amount of PSD-95 contained in preexistent clusters." (...) "Results show that Wnt-5a did not affect the mean area of PSD-95 (Fig. 2D) but increased the integrated intensity of PSD-95 (Fig. 2E), indicating that splitting of preexistent PSD-95 clusters did not occur. These results suggest that new clusters of PSD-95 come from a diffuse dendritic cytoplasmic pool without affecting the size or amount of PSD-95 present in preexistent clusters." "We found that hippocampal neurons treated with Wnt-5a for 2 h showed increased levels of PSD-95 in the membrane-enriched fraction with respect to the control (Fig. 3, A and C) (as assessed by the presence of N-cadherin and transferrin receptor and the absence of GAPDH proteins; data not shown) and a concomitant decrease in the PSD-95 levels in the cytoplasmic fraction (Fig. 3, B and D) (as assessed by the presence of β-tubulin and GAPDH and the absence of N-cadherin and transferrin receptor proteins; data not shown)." "Hippocampal neurons incubated with Wnt-5a showed phosphorylation of CAMKII after 5 min, with a peak at 15 min, and then phosphorylation decreased at 30 min and remained at similar levels at 1 h with respect to control conditions (Fig. 4C)." (...) "Wnt-5a increased the phosphorylation of JNK (46-kDa isoform) after 30 min with a peak at 60 h (Fig. 4D), similar to the observed increase in the PSD-95 clustering." (...) "The effect on JNK phosphorylation was antagonized by co-incubation with the Wnt antagonist sFRP at 2 h of treatment (Fig. S3)." "In hippocampal neurons, fumagillin blocked the activation of JNK induced by Wnt-5a and did not affect the β-catenin stabilization (Fig. 5B). Interestingly, fumagillin inhibited the clustering of PSD-95 induced by Wnt-5a at 1 h, without affecting the clustering of PSD-95 (Fig. 5C)" "Hippocampal neurons were incubated with Wnt-5a ligand for 1 h in the presence of KN-93 or BSD-X. However, the Wnt/Ca2+ pathway inhibitors did not affect significantly the PSD-95 clustering induced by Wnt-5a (Fig. 6, A and B. However, when neurons were co-incubated with Wnt-5a in the presence of SP600125, the clustering of PSD-95 induced by Wnt-5a was completely blocked (Fig. 7, A and B). To confirm that the Wnt/JNK pathway is implicated in the clustering of PSD-95, we used anisomycin, a JNK activator (37, 38). Anisomycin induced the clustering of PSD-95 at 1 h of treatment in a way similar to that of Wnt-5a ligand (Fig. 7, A and B).". Experimental description: From M&M section: "Rat primary hippocampal neurons were obtained from 18-day-old Sprague-Dawley rat embryos" "Hippocampal slices were prepared according to standard procedures from 22-30-day-old Sprague-Dawley rats."
Gene products: Wnt5a

Annotated activities:
1. activity of Wnt5a [cell fractionation, cell-based assay, confocal microscopy, over expression analysis, qualitative western immunoblotting: PMID 19332546]
   part of: regulation of postsynaptic specialization assembly (occurs in glutamatergic synapse (part of hippocampal formation)) [PMID 19332546]